LPS lipid A biosynthesis in Clostridium botulinum (strain Hall / ATCC 3502 / NCTC 13319 / Type A)

Class: Bacterial outer membrane biogenesis

Member: Bifunctional protein GlmU, gene glmU (CBO3545), UniProt A5I7S0, EC 2.7.7.23, 2.3.1.157
  alpha-D-glucosamine 1-phosphate + acetyl-CoA = N-acetyl-alpha-D-glucosamine 1-phosphate + CoA + H(+) [RHEA:13725]
  N-acetyl-alpha-D-glucosamine 1-phosphate + UTP + H(+) = UDP-N-acetyl-alpha-D-glucosamine + diphosphate [RHEA:13509]
  Cofactors: Mg(2+)
  Location: Cytoplasm
  Function: Catalyzes the last two sequential reactions in the de novo biosynthetic pathway for UDP-N-acetylglucosamine (UDP-GlcNAc). The C-terminal domain catalyzes the transfer of acetyl group from acetyl coenzyme A to glucosamine-1-phosphate (GlcN-1-P) to produce N-acetylglucosamine-1-phosphate (GlcNAc-1-P), which is converted into UDP-GlcNAc by the transfer of uridine 5-monophosphate (from uridine 5-triphosphate), a reaction catalyzed by the N-terminal domain.
  Evidence for the pathway: by sequence model
